aflatoxin B1-DNA adduct
Homo sapiens, Comparative Toxicogenomics Database, MeSH C072611

Interactions in context:
- [3,3'-diindolylmethane results in increased expression of CYP1A1 mRNA] which results in increased abundance of aflatoxin B1-DNA adduct (PMID 19770484)
- [CYP1A1 protein results in increased susceptibility to Aflatoxin B1] which results in increased abundance of aflatoxin B1-DNA adduct (PMID 38382706)
- [3,3'-diindolylmethane results in increased expression of CYP1A2 mRNA] which results in increased abundance of aflatoxin B1-DNA adduct (PMID 19770484)
- CYP2A13 protein results in increased chemical synthesis of aflatoxin B1-DNA adduct (PMID 22743290)
- GNMT inhibits the reaction [Aflatoxin B1 results in increased abundance of aflatoxin B1-DNA adduct] (PMID 19146867)
- [3,3'-diindolylmethane results in decreased expression of GSTM1 mRNA] which results in increased abundance of aflatoxin B1-DNA adduct (PMID 19770484)
- GSTM1 gene polymorphism affects the abundance of aflatoxin B1-DNA adduct (PMID 20442190)
